# BMS-502
Type: synthetic organic

Targets:
- diacylglycerol kinase alpha [DGKA] (inhibitor, inhibition; pIC50 8.3; human; PMID 37465293)
- diacylglycerol kinase zeta [DGKZ] (inhibitor, inhibition; pIC50 8.7; human; PMID 37465293)